AMP biosynthesis via salvage pathway in Porphyromonas gingivalis (strain ATCC 33277 / DSM 20709 / CIP 103683 / JCM 12257 / NCTC 11834 / 2561)

Class: Purine metabolism

Sub-pathway: AMP from ADP
Step 1 of 1: Adenylate kinase, gene adk (PGN_0814), UniProt B2RIY8, EC 2.7.4.3
  AMP + ATP = 2 ADP [RHEA:12973]
  Location: Cytoplasm
  Function: Catalyzes the reversible transfer of the terminal phosphate group between ATP and AMP. Plays an important role in cellular energy homeostasis and in adenine nucleotide metabolism.
  Evidence for the pathway: by sequence model
